glis2b (ZFIN:ZDB-GENE-091204-120)
Organism: Danio rerio
Type: Gene Ontology causal activity model

Annotated activities:
- glis2b acts causally upstream of or within convergent extension involved in axis elongation [mutant phenotype: PMID 24069149]
- glis2b acts causally upstream of or within heart looping [mutant phenotype: PMID 24069149]
- glis2b acts causally upstream of or within left/right pattern formation [mutant phenotype: PMID 24069149]
- glis2b acts causally upstream of or within cilium movement [mutant phenotype: PMID 24069149]
- glis2b acts causally upstream of or within pronephric duct morphogenesis [mutant phenotype: PMID 24500717]